Caption: Participation of glycolate in plant metabolism (for a detailed explanation refer to the main text).Metabolites and enzymes in bold type indicate the reactions directly involved in glycolate metabolism. Dotted lines represent connection to a metabolic pathway. Dashed lines represent transport processes. Red dotted lines represent inhibitory effects.Abbreviations: CAT: catalase; 2; DiT1: and DiT2: dicarboxylate transporter 1 and 2; DHAP: dihydroxyacetone phosphate; Fru6P: fructose-6-phosphate; Fru1,6bisP: fructose-1,6-bisphosphate; G3P: glyceraldehyde-3-phosphate; GDC: glycine decarboxylase; GGAT: glutamate-glyoxylate aminotransferase; GLYK: glycerate kinase; GO: glycolate oxidase; GOGAT: glutamate-oxoglutarate aminotransferase; GR: glyoxylate reductase; HPR1: peroxisomal hydroxypyruvate reductase; PFK: phosphofructokinase; PGP: phosphoglycolate phosphatase; RubisCO: ribulose-1,5-bisphosphate carboxylase/oxygenase; RubP: ribulose-1,5-bisphosphate; SGAT: serine-glutamate aminotransferase; SHMT: serine hydroxymethyl transferase; THF: tetrahydrofolate; TPI: triose phosphate isomerase; UAH: ureidoglycolate amidohydrolase; 2-PG: 2-phosphoglycolate; 3-PGA: 3-phosphoglycerate; 5,10-CH2-THF: 5,10-methylene-THF.
Paper: 2-Hydroxy Acids in Plant Metabolism. Veronica G. Maurino, et al. Arabidopsis Book. 2015;13:e0182. PMC4568905, F3
Pathway figure: 2-Hydroxy Acids in Plant Metabolism
